Organism: Homo sapiens
Source: HGNC, mainclass

Members (3):
1. PEAK1, PEAK3, PRAG1

Category: PEAK pseudokinase family